# arsenate reductase (glutathione/glutaredoxin)
EC 1.20.4.1
Class: Oxidoreductases > Acting on phosphorus or arsenic in donors > With disulfide as acceptor
Systematic name: arsenate:glutathione/glutaredoxin oxidoreductase
Also called: ArsC (ambiguous); arsenate:glutaredoxin oxidoreductase; arsenate reductase (glutaredoxin)

[Reaction]
- arsenate + glutathione + glutaredoxin = arsenite + a glutaredoxin-glutathione disulfide + H2O

[Reactions in KEGG]
- Arsenate ion + Glutaredoxin <=> Arsenite + Glutaredoxin disulfide (R05747)

[Substrates]
- arsenate; glutathione; glutaredoxin

[Products]
- arsenite; glutaredoxin-glutathione disulfide; H2O

[Comment]
- The enzyme is part of a system for detoxifying arsenate. The substrate binds to a catalytic cysteine residue, forming a covalent thiolate---As(V) intermediate. A tertiary intermediate is then formed between the arsenic, the enzyme's cysteine, and a glutathione cysteine. This intermediate is reduced by glutaredoxin, which forms a dithiol with the glutathione, leading to the dissociation of arsenite. Thus reduction of As(V) is mediated by three cysteine residues: one in ArsC, one in glutathione, and one in glutaredoxin. Although the arsenite formed is more toxic than arsenate, it can be extruded from some bacteria by EC 7.3.2.7, arsenite-transporting ATPase; in other organisms, arsenite can be methylated by EC 2.1.1.137, arsenite methyltransferase, in a pathway that produces non-toxic organoarsenical compounds. cf. EC 1.20.4.4, arsenate reductase (thioredoxin).

[Orthologs]
- arsenate reductase (HAC1, K22547): Arabidopsis AT2G21045
- arsenate reductase (glutaredoxin) (arsC, K00537): E. coli yfgD, yfjU, arsC
- Cdc25 family phosphatase (CDC25, K18065): Arabidopsis CDC25

[History]
- EC 1.20.4.1 created 2000 as EC 1.97.1.5, transferred 2001 to EC 1.20.4.1, modified 2015, modified 2019, modified 2020

[References]
- Gladysheva T et al. His-8 lowers the pKa of the essential Cys-12 residue of the ArsC arsenate reductase of plasmid R773. J Biol Chem 271:33256-60 (1996) PMID:8969183
- Gladysheva TB et al. Properties of the arsenate reductase of plasmid R773. Biochemistry 33:7288-93 (1994) PMID:8003492
- Holmgren A and Aslund F. Glutaredoxin. Methods Enzymol 252:283-92 (1995) PMID:7476363
- Krafft T and Macy JM. Purification and characterization of the respiratory arsenate reductase of Chrysiogenes arsenatis. Eur J Biochem 255:647-53 (1998) PMID:9738904
- Martin JL. Thioredoxin--a fold for all reasons. Structure 3:245-50 (1995) PMID:7788290
- Radabaugh TR and Aposhian HV. Enzymatic reduction of arsenic compounds in mammalian systems: reduction of arsenate to arsenite by human liver arsenate reductase. Chem Res Toxicol 13:26-30 (2000) PMID:10649963
- Sato T and Kobayashi Y. The ars operon in the skin element of Bacillus subtilis confers resistance to arsenate and arsenite. J Bacteriol 180:1655-61 (1998) PMID:9537360
- Shi J et al. Reactivity of glutaredoxins 1, 2, and 3 from Escherichia coli shows that glutaredoxin 2 is the primary hydrogen donor to ArsC-catalyzed arsenate reduction. J Biol Chem 274:36039-42 (1999) PMID:10593884
- Mukhopadhyay R and Rosen BP. Arsenate reductases in prokaryotes and eukaryotes. Environ Health Perspect 110 Suppl 5:745-8 (2002) PMID:12426124
- Messens J and Silver S. Arsenate reduction: thiol cascade chemistry with convergent evolution. J Mol Biol 362:1-17 (2006) PMID:16905151
